IAP-fam (IAP/Birc family)
Signalling relations curated in SPIKE. Organism: Homo sapiens.
IAP(Birc) anti-apoptotic family

- Family with members: NAIP, BIRC2, BIRC3, XIAP, BIRC5, BIRC6, BIRC7, BIRC8
- Upstream: DIABLO inhibits (-) IAP-fam by physical interaction [Cory S 2002, PMID 12209154]
- Upstream: HTRA2 inhibits (-) IAP-fam [Cory S 2002, PMID 12209154]
- Upstream: GSPT1 inhibits (-) IAP-fam by physical interaction [Jin 2005, PMID 15725726]
- Downstream: IAP-fam inhibits (-) CASP3 by physical interaction [Deveraux QL 1999, PMID 9990849]